Text mining of the figure suggests these Homo sapiens genes: TSC2, EGF, EGFR, MDM2, BAX

Caption: The molecular mechanisms of RUNX1 involved in apoptosis, EMT, and other functions. At present, it is clearly reported that RUNX1 is involved in regulating the EGFR signaling pathway, TGF-β signaling pathway, and p53 signaling pathway.
Paper: RUNX1-Regulated Signaling Pathways in Ovarian Cancer. Yuanzhi Chen, et al. Biomedicines. 2023 Sep;11(9):2357. PMC10525517, F2
Pathway figure: RUNX1-Regulated Signaling Pathways in Ovarian Cancer
